Zinc finger protein GLI2 (GLI2, UniProt P10070)

Organism: Homo sapiens

Function
Functions as transcription regulator in the hedgehog (Hh) pathway (PubMed:18455992, PubMed:26565916). Functions as transcriptional activator (PubMed:9557682, PubMed:19878745, PubMed:24311597). May also function as transcriptional repressor (By similarity). Requires STK36 for full transcriptional activator activity. Required for normal embryonic development (PubMed:15994174, PubMed:20685856).

Reactions it takes part in
Smoothened homolog (SMO) + Glycogen synthase kinase-3 beta (GSK3B) + PKA complex => Zinc finger protein GLI1 + Zinc finger protein GLI2 + Transcriptional activator GLI3